Organism: Homo sapiens
Category: Metabolite Pathway / Drug Action

Summary
Etacrynic acid (also known as ethacrynic acid and Edecrin) is a loop diuretic that can inhibit water reabsorption by binding and inhibiting solute carrier family 12 member 1 (also known as sodium-potassium-chloride cotransporter) in the loop of Henle. Binding of the transporter can prevent import of sodium from lumen from loop of Henle to basolateral interstitium, which lead to more hypertonic environment in lumen than interstitium, and result in prevention of water reabsorption due to diminished osmotic gradient in nephron.

Reactions
1. Transport: L-Cysteine [Extracellular Space] => L-Cysteine [Cytosol]; transporter: Neutral and basic amino acid transport protein rBAT/B(0,+)-type amino acid transporter 1 (SLC3A1, SLC7A9)
2. Transport: Organic Anion [Cytosol] => Organic Anion [Extracellular Space]; transporter: Solute carrier family 22 member 6 (SLC22A6)
3. Transport: Chloride ion [Cytosol] + Potassium [Cytosol] => Chloride ion [Extracellular Space] + Potassium [Extracellular Space]; transporter: Solute carrier family 12 member 6 (SLC12A6)
4. Transport: Sodium [Extracellular Space] + 2 Chloride ion [Extracellular Space] + Potassium [Extracellular Space] => 2 Chloride ion [Cytosol] + Potassium [Cytosol] + Sodium [Cytosol]; transporter: Solute carrier family 12 member 1 (SLC12A1)
5. Transport: Sodium [Extracellular Space] + Chloride ion [Extracellular Space] => Chloride ion [Cytosol] + Sodium [Cytosol]; transporter: Solute carrier family 12 member 3 (SLC12A3)
6. Transport: Chloride ion [Cytosol] => Chloride ion [Extracellular Space]; transporter: Chloride channel protein ClC-Ka (CLCNKA)
7. Transport: Imino acids [Extracellular Space] + Sodium [Extracellular Space] + Chloride ion [Extracellular Space] => Imino acids [Cytosol] + Chloride ion [Cytosol] + Sodium [Cytosol]; transporter: Sodium- and chloride-dependent transporter XTRP3 (SLC6A20)
8. Transport: 3 Sodium [Cytosol] + 2 Potassium [Extracellular Space] => 3 Sodium [Extracellular Space] + 2 Potassium [Cytosol]; transporter: Sodium/potassium ATPase (ATP1B2, ATP1A1, ATP1B1, FXYD2, ATP1A4, ATP1A2, ATP1B3, ATP1A3)
9. Transport: Organic Cation [Cytosol] => Organic Cation [Extracellular Space]; transporter: Solute carrier family 22 member 2 (SLC22A2)
10. Transport: Sodium [Extracellular Space] => Sodium [Cytosol]; transporter: Epithelial Sodium Channel (SCNN1G, SCNN1D, SCNN1B, SCNN1A)
11. Transport: Ethacrynic acid [Cytosol] => Ethacrynic acid [Extracellular Space]; transporter: Solute carrier family 22 member 6 (SLC22A6)
12. Transport: Large Neutral Amino Acids [Cytosol] => Large Neutral Amino Acids [Extracellular Space]; transporter: SLC3A2/4F2hc Large neutral amino acids transporter small subunit 1 (SLC7A5, SLC3A2), SLC3A2/4F2hc Large neutral amino acids transporter small subunit 2 (SLC7A8, SLC3A2)
13. Transport: Sodium [Extracellular Space] + L-Amino acid [Extracellular Space] => L-Amino acid [Cytosol] + Sodium [Cytosol]; transporter: Excitatory amino acid transporter 3 (SLC1A1)
14. Transport: L-Amino acid [Cytosol] + Sodium [Cytosol] => Sodium [Extracellular Space] + L-Amino acid [Extracellular Space]; transporter: Sodium-coupled neutral amino acid transporter 4 (SLC38A4)
15. Transport: L-Amino acid [Cytosol] + Sodium [Cytosol] => Sodium [Extracellular Space] + L-Amino acid [Extracellular Space]; transporter: SLC3A2/4F2hc Y+L amino acid transporter 2 (SLC3A2, SLC7A6), SLC3A2/4F2hc Y+L amino acid transporter 1 (SLC7A7, SLC3A2)
16. Transport: Hydrogen carbonate [Extracellular Space] => Hydrogen carbonate [Cytosol]
17. Transport: Hydrogen carbonate [Cytosol] => Hydrogen carbonate [Extracellular Space]
18. Transport: Urea [Cytosol] => Urea [Extracellular Space]; transporter: Urea transporter 2 (SLC14A2)
19. Transport: Urea [Extracellular Space] => Urea [Cytosol]; transporter: Urea transporter 2 (SLC14A2)

Regulation
Inhibition (-): Ethacrynic acid inhibition of Solute carrier family 12 member 3; Solute carrier family 12 member 1 (SLC12A1) [Cell Membrane]; Ethacrynic acid [Extracellular Space]

Linked pathways
Ethacrynic acid inhibition of Solute carrier family 12 member 3; Transcription/Translation (SMP0000019) via Epithelial Sodium Channel, Sodium/potassium ATPase, Active Mineralocorticoid receptor (Homo sapiens)_Aldosterone

Proteins
Sodium/potassium-transporting ATPase subunit alpha-3 (ATP1A3, P13637); Solute carrier family 22 member 2 (SLC22A2, O15244); ATPase, (Na+)/K+ transporting, beta 4 polypeptide (B7ZKV8); Chloride channel protein ClC-Ka (CLCNKA, P51800); Sodium/potassium-transporting ATPase subunit gamma (FXYD2, P54710); Large neutral amino acids transporter small subunit 2 (SLC7A8, Q9UHI5); Sodium/potassium-transporting ATPase subunit beta-3 (ATP1B3, P54709); Solute carrier family 12 member 6 (SLC12A6, Q9UHW9); Sodium- and chloride-dependent transporter XTRP3 (SLC6A20, Q9NP91); Solute carrier family 22 member 6 (SLC22A6, Q4U2R8); 4F2 cell-surface antigen heavy chain (SLC3A2, P08195); Y+L amino acid transporter 1 (SLC7A7, Q9UM01); Y+L amino acid transporter 2 (SLC7A6, Q92536); Sodium/potassium-transporting ATPase subunit beta-1 (ATP1B1, P05026); Amiloride-sensitive sodium channel subunit delta (SCNN1D, P51172); Solute carrier family 12 member 3 (SLC12A3, P55017); Amiloride-sensitive sodium channel subunit beta (SCNN1B, P51168); Sodium/potassium-transporting ATPase subunit beta-2 (ATP1B2, P14415); Excitatory amino acid transporter 3 (SLC1A1, P43005); Sodium/potassium-transporting ATPase subunit alpha-4 (ATP1A4, Q13733); Urea transporter 2 (SLC14A2, Q15849); Sodium/potassium-transporting ATPase subunit alpha-1 (ATP1A1, P05023); Sodium-coupled neutral amino acid transporter 4 (SLC38A4, Q969I6); Amiloride-sensitive sodium channel subunit alpha (SCNN1A, P37088); B(0,+)-type amino acid transporter 1 (SLC7A9, P82251); Neutral and basic amino acid transport protein rBAT (SLC3A1, Q07837); Large neutral amino acids transporter small subunit 1 (SLC7A5, Q01650); Mineralocorticoid receptor (NR3C2, P08235); Amiloride-sensitive sodium channel subunit gamma (SCNN1G, P51170); Sodium/potassium-transporting ATPase subunit alpha-2 (ATP1A2, P50993); Solute carrier family 12 member 1 (SLC12A1, Q13621)

Metabolites
Aldosterone; Chloride ion; Ethacrynic acid; Hydrogen carbonate; Imino acids; L-Amino acid; L-Cysteine; Large Neutral Amino Acids; Organic Anion; Organic Cation; Potassium; Sodium; Urea

References
PMID 10653443, PMID 1092541, PMID 15644426, PMID 17502342, PMID 15914676, PMID 8640224, PMID 16572171, PMID 21613606, PMID 8812482, PMID 12112667, PMID 8528245, PMID 2430951, PMID 7536695, PMID 14702039

Pathway: Ethacrynic Acid Action Pathway (SMP0000097, PW000331)